Curated chemical-gene interactions, Comparative Toxicogenomics Database
Organism: Bos taurus

Interactions in context:
- the compound inhibits the reaction [SLC5A6 results in increased uptake of Biotin] (PMID 16033951)

Compound: Pantothenic Acid (MeSH D010205)
